N(6)-(delta(2)-isopentenyl)adenine
Homo sapiens, Comparative Toxicogenomics Database, MeSH C001478

N(6)-(delta(2)-isopentenyl)adenine results in increased expression of mRNA:
- ASNS, BTG1, JAG1, NUP58, PDE4B, PIR, PMAIP1, PPIG, PTPN12, RGS16, RIT1, S100P, TNFAIP2, TXNRD1 (PMID 16129123)

N(6)-(delta(2)-isopentenyl)adenine results in decreased expression of mRNA:
- GNB5, PTPN3, RGS16, TFDP2, VIM (PMID 16129123)

N(6)-(delta(2)-isopentenyl)adenine results in increased expression of protein:
- S100P (PMID 16129123)

Effects on cell and tissue processes:
- [Ribavirin affects purine nucleoside metabolic process] which results in increased abundance of N(6)-(delta(2)-isopentenyl)adenine, in Lung, Cell Line, Tumor (PMID 36529159)
